# References for The Subtilosin (Subtilosin) Family (TC 1.C.84)

Huang T., Geng H., Miyyapuram VR., Sit CS., Vederas JC. and Nakano MM. (2009). Isolation of a variant of subtilosin A with hemolytic activity. J Bacteriol. 191(18):5690-6.
Maqueda, M., M. Sánchez-Hidalgo, M. Fernández, M. Montalbán-López, E. Valdivia, M. Martínez-Bueno. (2008). Genetic features of circular bacteriocins produced by Gram-positive bacteria. FEMS Microbiol. Rev. 32(1):2-22.
Mathur, H., M.C. Rea, P.D. Cotter, C. Hill, and R.P. Ross. (2015). The sactibiotic subclass of bacteriocins: an update. Curr. Protein. Pept. Sci. 16: 549-558.
Thennarasu, S., D.K. Lee, A. Poon, K.E. Kawulka, J.C. Vederas, and A. Ramamoorthy. (2005). Membrane permeabilization, orientation, and antimicrobial mechanism of subtilosin A. Chem. Phys. Lipids. 137(1-2):38-51.